Unassigned in Blattabacterium cuenoti
Subsystem of González-Domenech2012_MetabolicNetwork_iCG230 (BioModels MODEL1110130001), a genome-scale metabolic model of Blattabacterium cuenoti. It holds 3 reactions and 2 genes.

1. catalase, EC 1.11.1.6
   2 Hydrogen peroxide_H2O2 -> 2 H2O_H2O + O2_O2  (cytosol)
   Genes: BPLAN_291
   Evidence: PMID 19880743

2. HCO3 equilibration reaction, EC 4.2.1.1
   CO2_CO2 + H2O_H2O <-> H+_H + Bicarbonate_CHO3  (cytosol)

3. superoxide dismutase, EC 1.15.1.1
   2 H+_H + 2 Superoxide anion_O2 -> Hydrogen peroxide_H2O2 + O2_O2  (cytosol)
   Genes: BPLAN_347
   Evidence: PMID 19880743